Organism: Methanosarcina mazei (strain ATCC BAA-159 / DSM 3647 / Goe1 / Go1 / JCM 11833 / OCM 88) (Methanosarcina frisia)

Member: Cysteate synthase, gene MM_0133, UniProt Q8Q0K3, EC 2.5.1.76
  O-phospho-L-serine + sulfite + H(+) = L-cysteate + phosphate [RHEA:26486]
  Cofactors: pyridoxal 5'-phosphate
  Evidence for the pathway: by sequence model

Pathway: coenzyme M biosynthesis (cofactor biosynthesis) in Methanosarcina mazei (strain ATCC BAA-159 / DSM 3647 / Goe1 / Go1 / JCM 11833 / OCM 88) (Methanosarcina frisia).
